MFG1 (SGD:S000002392)
GO-CAM causal activity model. Organism: Saccharomyces cerevisiae S288C.

Annotated activities:
- MFG1 has no recorded biological process [no data found: GO_REF:0000015]
- MFG1 has no recorded molecular function [no data found: GO_REF:0000015]
Other statements:
- MFG1 (located in cytoplasm) [high throughput direct assay: PMID 14562095]
- MFG1 (located in nucleus) [high throughput direct assay: PMID 14562095]